KC 500
Mus musculus, Comparative Toxicogenomics Database, MeSH C477388

KC 500 results in increased expression of mRNA:
- Cyp1a1, Cyp1a2 (PMID 12117779)
- Nr1i3 (PMID 16929008)

KC 500 results in increased expression of protein:
- Ugt1a1 (PMID 31498458)

Effects on cell and tissue processes:
- KC 500 affects thyroid hormone metabolic process, in Serum (PMID 31498458)
